# FGFR3 erdafitinib-susceptible variation
KEGG variant 2261v2, Homo sapiens
Type: Gain of function
Gene: FGFR3  fibroblast growth factor receptor 3

[Variations]
- FGFR3-TACC3 fusion, translocation t(4;4)(q16;q16)
- FGFR3-BAIAP2L1 fusion, translocation t(4;7)(p16;q22)

[Networks]
- ERK signaling (cancer) (nt06210)
- Bladder cancer (nt06265)
- MAPK signaling (nt06526)

[Diseases]
- Bladder cancer (H00022)

[Drugs that target it]
- Erdafitinib: D10927<JP/US>

[References]
- Marandino L et al. Erdafitinib for the treatment of urothelial cancer. Expert Rev Anticancer Ther 19:835-846 (2019) doi:10.1080/14737140.2019.1671190
- Nadal R and Bellmunt J. Management of metastatic bladder cancer. Cancer Treat Rev 76:10-21 (2019) doi:10.1016/j.ctrv.2019.04.002
